Organism: Homo sapiens

Regulation collected from pathway and interaction resources:
ERCC6 (Chimeric ERCC6-PGBD3 protein) activates [this gene product] [HPRD, SPIKE, Wang; PMID 10944529, 17145710]
ERCC6 (DNA excision repair protein ERCC-6) activates [this gene product] [HPRD, SPIKE, Wang; PMID 10944529, 17145710]
ERCC8 (DNA excision repair protein ERCC-8) activates [this gene product] [HPRD, SPIKE, Wang; PMID 10944529, 17145710]
Binding partners, no direction known: AQR [DIP, HINT, IntAct; PMID 25599396, 28076346, 28502770, 29301961, 29360106, 29361316, 30705154, 30728453, 33007253, 33243851, 35705093, 36867703, 37165190]; CACHD1 [HPRD, SPIKE; PMID 12421765, 17145710]; ISY1 [HINT, HuRI, IntAct, Lit-BM-17; PMID 29301961, 33007253, 33961781, 36867703, 37165190, 22365833, 32296183]; POLR2A [HPRD, SPIKE; PMID 10944529, 16916636]; POLR2A+POLR2B+POLR2C [SPIKE; PMID 16916636, 17981804]; POLR2A+POLR2B+POLR2C+POLR2D+POLR2E+POLR2F+POLR2G+POLR2H+POLR2I+POLR2J+POLR2K+POLR2L [SPIKE; PMID 10944529]; PPIE [HINT, HPRD, HuRI, IntAct, Lit-BM-17, SPIKE; PMID 28076346, 29301961, 29360106, 30728453, 33007253, 33243851, 33961781, 35705093, 36867703, 37165190, 16189514, 22365833, 25416956, 32296183, 26186194]; SNRPA1 [DIP, HINT, IntAct; PMID 25599396, 28076346, 33961781]; SNW1 [HINT, IntAct, Lit-BM-17; PMID 33961781, 22365833]; XPA [HPRD, Lit-BM-17, SPIKE; PMID 10944529]

Intercellular roles and location: intracellular

Target: XAB2
Identifier: Q9HCS7
Protein name: Pre-mRNA-splicing factor SYF1